Biosynthesis of salinipeptin A, salinipeptin B, salinipeptin C, salinipeptin D in Streptomyces sp.

Organism: Streptomyces sp. (NCBI taxon 1931)
Biosynthetic class: ribosomal, RiPP
Locus: MG788286.1, positions 1-6178
Annotation: completeness unknown, quality questionable.

Compounds
- salinipeptin A: SMILES C/C=C(\NC(=O)[C@H](CO)NC(=O)CNC(=O)[C@@H](CCC(N)=O)NC(=O)[C@H](NC(=O)[C@@H](NC(=O)[C@H](CC1=CC=CC=C1)NC(=O)[C@@H](CCC(N)=O)NC(=O)[C@@H](C)NC(=O)[C@@H](C)NC(=O)/C(=C/C)NC(=O)[C@H]1CCCN1C(=O)/C(=C/C)NC(=O)[C@@H](C)NC(=O)[C@H]1CCCN1C(=O)/C(=C/C)NC(=O)[C@H](C)N(C)C)C(C)C)[C@H](C)CC)C(=O)N[C@@H](C(=O)N[C@H]1CS/C=C\NC(=O)[C@H](C(C)C)NC(=O)[C@H](CC(C)C)NC1=O)[C@H](C)CC; bioactivity: antibacterial; database ids npatlas:NPA025860
- salinipeptin B: SMILES C/C=C(\NC(=O)[C@H](CO)NC(=O)CNC(=O)[C@@H](CCC(N)=O)NC(=O)[C@H](NC(=O)[C@@H](NC(=O)[C@H](CC1=CC=CC=C1)NC(=O)[C@@H](CCC(N)=O)NC(=O)[C@@H](C)NC(=O)[C@@H](C)NC(=O)/C(=C/C)NC(=O)[C@H]1CCCN1C(=O)/C(=C/C)NC(=O)[C@@H](C)NC(=O)[C@H]1CCCN1C(=O)/C(=C/C)NC(=O)[C@H](C)[N+](C)(C)[O-])C(C)C)[C@H](C)CC)C(=O)N[C@@H](C(=O)N[C@H]1CS/C=C\NC(=O)[C@H](C(C)C)NC(=O)[C@H](CC(C)C)NC1=O)[C@H](C)CC; database ids npatlas:NPA025861
- salinipeptin C: SMILES C/C=C(\NC(=O)[C@H](CO)NC(=O)CNC(=O)[C@@H](CCC(N)=O)NC(=O)[C@H](NC(=O)[C@@H](NC(=O)[C@H](CC1=CC=CC=C1)NC(=O)[C@@H](CCC(N)=O)NC(=O)[C@@H](C)NC(=O)[C@@H](C)NC(=O)/C(=C/C)NC(=O)[C@H]1CCCN1C(=O)/C(=C/C)NC(=O)[C@@H](C)NC(=O)[C@H]1CCCN1C(=O)/C(=C/C)N1CN(C)[C@@H](C)C1=O)C(C)C)[C@H](C)CC)C(=O)N[C@@H](C(=O)N[C@H]1CS/C=C\NC(=O)[C@H](C(C)C)NC(=O)[C@H](CC(C)C)NC1=O)[C@H](C)CC; database ids npatlas:NPA025862
- salinipeptin D: SMILES C/C=C(\NC(=O)[C@H](CO)NC(=O)CNC(=O)[C@@H](CCC(N)=O)NC(=O)[C@H](NC(=O)[C@@H](NC(=O)[C@H](CC1=CC=CC=C1)NC(=O)[C@@H](CCC(N)=O)NC(=O)[C@@H](C)NC(=O)[C@@H](C)NC(=O)[C@@H](NC(=O)[C@H]1CCCN1C(=O)/C(=C/C)NC(=O)[C@@H](C)NC(=O)[C@H]1CCCN1C(=O)/C(=C/C)NC(=O)[C@H](C)N(C)C)[C@@H](C)O)C(C)C)[C@H](C)CC)C(=O)N[C@@H](C(=O)N[C@H]1CS/C=C\NC(=O)[C@H](C(C)C)NC(=O)[C@H](CC(C)C)NC1=O)[C@H](C)CC; database ids npatlas:NPA025863

Genes, in cluster order
- sinA (QBA31011.1; 95 aa, + strand): SinA. predicted role: biosynthetic; domains cypemycin
- sinH (QBA31012.1; 573 aa, + strand): SinH. predicted role: biosynthetic, additional; domains Abhydrolase_6
- sinL (QBA31008.1; 186 aa, + strand): SinL. predicted role: biosynthetic; domains cypI
- sinD (QBA31013.1; 190 aa, + strand): SinD. predicted role: biosynthetic, additional; domains Flavoprotein; EC 1.3.99.36
- sinM (QBA31010.1; 245 aa, + strand): SinM. predicted role: biosynthetic, additional; EC 2.1.1.301
- sinT (QBA31009.1; 210 aa, + strand): SinT. predicted role: transport
- sinP (QBA31007.1; 516 aa, + strand): SinP

References: PMID 30753052